Drug: Nirogacestat (USAN/INN)
KEGG drug D10960

Properties
  Formula: C27H41F2N5O
  Exact mass: 489.3279
  Mol weight: 489.64

Efficacy
  Antineoplastic, gamma-Secretase inhibitor

Targets
  PSEN1/PSENEN/NCSTN/APH1A

Pathways of the targets
  Notch signaling pathway (hsa04330)

Metabolism
  Enzyme: CYP3A4; CYP2C19, CYP2C9, CYP2D6

Class
  Metabolizing enzyme substrate
  DG01642  CYP2C9 substrate
  DG01639  CYP2C19 substrate
  DG01644  CYP2D6 substrate
  DG01633  CYP3A/CYP3A4 substrate
  DG02913  CYP3A4 substrate

Classification
  Anatomical Therapeutic Chemical (ATC) classification > L ANTINEOPLASTIC AND IMMUNOMODULATING AGENTS > L01 ANTINEOPLASTIC AGENTS > L01X OTHER ANTINEOPLASTIC AGENTS > L01XX Other antineoplastic agents > L01XX81 Nirogacestat
  Drug groups > Metabolizing enzyme substrate > DG01642  CYP2C9 substrate > DG03016  Nirogacestat
  Drug groups > Metabolizing enzyme substrate > DG01639  CYP2C19 substrate > DG03016  Nirogacestat
  Drug groups > Metabolizing enzyme substrate > DG01644  CYP2D6 substrate > DG03016  Nirogacestat
  Drug groups > Metabolizing enzyme substrate > DG01633  CYP3A/CYP3A4 substrate > DG02913  CYP3A4 substrate > DG03016  Nirogacestat
  Target-based classification of drugs > Peptidases and inhibitors > Aspartic peptidases > Presenilin family > PSEN1/PSENEN/NCSTN/APH1A
  Drug metabolizing enzymes and transporters [br08309.html] > Drug metabolizing enzymes

Comment
  ATC code: L01XX81
  Chemical structure group: DG03016
  Product (DG03016): D11453<US>

Cross-references
  CAS: 1290543-63-3
  PubChem: 342581810
